Hayer2005_AMPAR_CaMKII_strong_coupling (BioModels MODEL9087255381) (part 5 of 7)

Publication: PMID 16110334

237. PP1_minus_active_PSD_slash_PP1_sbo_11_sbc__2: PP1_minus_active_PSD_slash_PP1_sbo_11_sbc__slash_PP1_sbo_11_sbc__cplx [geometry_sbo_1_sbc_] => AMPAR_memb_slash_A_B [geometry_sbo_1_sbc_] + PP1_minus_active_PSD [geometry_sbo_1_sbc_]
   rate = k3 * PP1_minus_active_PSD_slash_PP1_sbo_11_sbc__slash_PP1_sbo_11_sbc__cplx
   with k3 = 3.5e-18 litre second^-1
238. PP1_minus_active_PSD_slash_PP1_sbo_12_sbc__1: AMPAR_memb_slash_A845_star__B831_star_845_star_ [geometry_sbo_1_sbc_] + PP1_minus_active_PSD [geometry_sbo_1_sbc_] <=> PP1_minus_active_PSD_slash_PP1_sbo_12_sbc__slash_PP1_sbo_12_sbc__cplx [geometry_sbo_1_sbc_]
   rate = k1 * AMPAR_memb_slash_A845_star__B831_star_845_star_ * PP1_minus_active_PSD - k2 * PP1_minus_active_PSD_slash_PP1_sbo_12_sbc__slash_PP1_sbo_12_sbc__cplx
   with k1 = 8.7498e-18 litre^2 10^-6 mole^-1 second^-1, k2 = 6.8e-18 litre second^-1
239. PP1_minus_active_PSD_slash_PP1_sbo_12_sbc__2: PP1_minus_active_PSD_slash_PP1_sbo_12_sbc__slash_PP1_sbo_12_sbc__cplx [geometry_sbo_1_sbc_] => AMPAR_memb_slash_A_B831_star_845_star_ [geometry_sbo_1_sbc_] + PP1_minus_active_PSD [geometry_sbo_1_sbc_]
   rate = k3 * PP1_minus_active_PSD_slash_PP1_sbo_12_sbc__slash_PP1_sbo_12_sbc__cplx
   with k3 = 1.7e-18 litre second^-1
240. PP1_minus_active_PSD_slash_PP1_sbo_13_sbc__1: AMPAR_memb_slash_A845_star__B831_star_845_star_ [geometry_sbo_1_sbc_] + PP1_minus_active_PSD [geometry_sbo_1_sbc_] <=> PP1_minus_active_PSD_slash_PP1_sbo_13_sbc__slash_PP1_sbo_13_sbc__cplx [geometry_sbo_1_sbc_]
   rate = k1 * AMPAR_memb_slash_A845_star__B831_star_845_star_ * PP1_minus_active_PSD - k2 * PP1_minus_active_PSD_slash_PP1_sbo_13_sbc__slash_PP1_sbo_13_sbc__cplx
   with k1 = 8.7498e-18 litre^2 10^-6 mole^-1 second^-1, k2 = 6.8e-18 litre second^-1
241. PP1_minus_active_PSD_slash_PP1_sbo_13_sbc__2: PP1_minus_active_PSD_slash_PP1_sbo_13_sbc__slash_PP1_sbo_13_sbc__cplx [geometry_sbo_1_sbc_] => AMPAR_memb_slash_A845_star__B831_star_ [geometry_sbo_1_sbc_] + PP1_minus_active_PSD [geometry_sbo_1_sbc_]
   rate = k3 * PP1_minus_active_PSD_slash_PP1_sbo_13_sbc__slash_PP1_sbo_13_sbc__cplx
   with k3 = 1.7e-18 litre second^-1
242. PP1_minus_active_PSD_slash_PP1_sbo_14_sbc__1: AMPAR_memb_slash_A_B831_star_845_star_ [geometry_sbo_1_sbc_] + PP1_minus_active_PSD [geometry_sbo_1_sbc_] <=> PP1_minus_active_PSD_slash_PP1_sbo_14_sbc__slash_PP1_sbo_14_sbc__cplx [geometry_sbo_1_sbc_]
   rate = k1 * AMPAR_memb_slash_A_B831_star_845_star_ * PP1_minus_active_PSD - k2 * PP1_minus_active_PSD_slash_PP1_sbo_14_sbc__slash_PP1_sbo_14_sbc__cplx
   with k1 = 8.7498e-18 litre^2 10^-6 mole^-1 second^-1, k2 = 6.8e-18 litre second^-1
243. PP1_minus_active_PSD_slash_PP1_sbo_14_sbc__2: PP1_minus_active_PSD_slash_PP1_sbo_14_sbc__slash_PP1_sbo_14_sbc__cplx [geometry_sbo_1_sbc_] => AMPAR_memb_slash_A_B831_star_ [geometry_sbo_1_sbc_] + PP1_minus_active_PSD [geometry_sbo_1_sbc_]
   rate = k3 * PP1_minus_active_PSD_slash_PP1_sbo_14_sbc__slash_PP1_sbo_14_sbc__cplx
   with k3 = 1.7e-18 litre second^-1
244. PP1_minus_active_PSD_slash_PP1_sbo_15_sbc__1: AMPAR_memb_slash_A845_star__B831_star_ [geometry_sbo_1_sbc_] + PP1_minus_active_PSD [geometry_sbo_1_sbc_] <=> PP1_minus_active_PSD_slash_PP1_sbo_15_sbc__slash_PP1_sbo_15_sbc__cplx [geometry_sbo_1_sbc_]
   rate = k1 * AMPAR_memb_slash_A845_star__B831_star_ * PP1_minus_active_PSD - k2 * PP1_minus_active_PSD_slash_PP1_sbo_15_sbc__slash_PP1_sbo_15_sbc__cplx
   with k1 = 8.7498e-18 litre^2 10^-6 mole^-1 second^-1, k2 = 6.8e-18 litre second^-1
245. PP1_minus_active_PSD_slash_PP1_sbo_15_sbc__2: PP1_minus_active_PSD_slash_PP1_sbo_15_sbc__slash_PP1_sbo_15_sbc__cplx [geometry_sbo_1_sbc_] => AMPAR_memb_slash_A_B831_star_ [geometry_sbo_1_sbc_] + PP1_minus_active_PSD [geometry_sbo_1_sbc_]
   rate = k3 * PP1_minus_active_PSD_slash_PP1_sbo_15_sbc__slash_PP1_sbo_15_sbc__cplx
   with k3 = 1.7e-18 litre second^-1
246. PP1_minus_active_PSD_slash_PP1_sbo_16_sbc__1: AMPAR_memb_slash_A835_star_845_star__B835_star_845_star_ [geometry_sbo_1_sbc_] + PP1_minus_active_PSD [geometry_sbo_1_sbc_] <=> PP1_minus_active_PSD_slash_PP1_sbo_16_sbc__slash_PP1_sbo_16_sbc__cplx [geometry_sbo_1_sbc_]
   rate = k1 * AMPAR_memb_slash_A835_star_845_star__B835_star_845_star_ * PP1_minus_active_PSD - k2 * PP1_minus_active_PSD_slash_PP1_sbo_16_sbc__slash_PP1_sbo_16_sbc__cplx
   with k1 = 8.7498e-18 litre^2 10^-6 mole^-1 second^-1, k2 = 6.8e-18 litre second^-1
247. PP1_minus_active_PSD_slash_PP1_sbo_16_sbc__2: PP1_minus_active_PSD_slash_PP1_sbo_16_sbc__slash_PP1_sbo_16_sbc__cplx [geometry_sbo_1_sbc_] => AMPAR_memb_slash_A831_star__B831_star_845_star_ [geometry_sbo_1_sbc_] + PP1_minus_active_PSD [geometry_sbo_1_sbc_]
   rate = k3 * PP1_minus_active_PSD_slash_PP1_sbo_16_sbc__slash_PP1_sbo_16_sbc__cplx
   with k3 = 1.7e-18 litre second^-1
248. PP1_minus_active_PSD_slash_PP1_sbo_17_sbc__1: AMPAR_memb_slash_A835_star_845_star__B835_star_845_star_ [geometry_sbo_1_sbc_] + PP1_minus_active_PSD [geometry_sbo_1_sbc_] <=> PP1_minus_active_PSD_slash_PP1_sbo_17_sbc__slash_PP1_sbo_17_sbc__cplx [geometry_sbo_1_sbc_]
   rate = k1 * AMPAR_memb_slash_A835_star_845_star__B835_star_845_star_ * PP1_minus_active_PSD - k2 * PP1_minus_active_PSD_slash_PP1_sbo_17_sbc__slash_PP1_sbo_17_sbc__cplx
   with k1 = 8.7498e-18 litre^2 10^-6 mole^-1 second^-1, k2 = 6.8e-18 litre second^-1
249. PP1_minus_active_PSD_slash_PP1_sbo_17_sbc__2: PP1_minus_active_PSD_slash_PP1_sbo_17_sbc__slash_PP1_sbo_17_sbc__cplx [geometry_sbo_1_sbc_] => AMPAR_memb_slash_A831_star_845_star__B831_star_ [geometry_sbo_1_sbc_] + PP1_minus_active_PSD [geometry_sbo_1_sbc_]
   rate = k3 * PP1_minus_active_PSD_slash_PP1_sbo_17_sbc__slash_PP1_sbo_17_sbc__cplx
   with k3 = 1.7e-18 litre second^-1
250. PP1_minus_active_PSD_slash_PP1_sbo_18_sbc__1: AMPAR_memb_slash_A831_star__B831_star_845_star_ [geometry_sbo_1_sbc_] + PP1_minus_active_PSD [geometry_sbo_1_sbc_] <=> PP1_minus_active_PSD_slash_PP1_sbo_18_sbc__slash_PP1_sbo_18_sbc__cplx [geometry_sbo_1_sbc_]
   rate = k1 * AMPAR_memb_slash_A831_star__B831_star_845_star_ * PP1_minus_active_PSD - k2 * PP1_minus_active_PSD_slash_PP1_sbo_18_sbc__slash_PP1_sbo_18_sbc__cplx
   with k1 = 8.7498e-18 litre^2 10^-6 mole^-1 second^-1, k2 = 6.8e-18 litre second^-1
251. PP1_minus_active_PSD_slash_PP1_sbo_18_sbc__2: PP1_minus_active_PSD_slash_PP1_sbo_18_sbc__slash_PP1_sbo_18_sbc__cplx [geometry_sbo_1_sbc_] => AMPAR_memb_slash_A831_star__B831_star_ [geometry_sbo_1_sbc_] + PP1_minus_active_PSD [geometry_sbo_1_sbc_]
   rate = k3 * PP1_minus_active_PSD_slash_PP1_sbo_18_sbc__slash_PP1_sbo_18_sbc__cplx
   with k3 = 1.7e-18 litre second^-1
252. PP1_minus_active_PSD_slash_PP1_sbo_19_sbc__1: AMPAR_memb_slash_A831_star_845_star__B831_star_ [geometry_sbo_1_sbc_] + PP1_minus_active_PSD [geometry_sbo_1_sbc_] <=> PP1_minus_active_PSD_slash_PP1_sbo_19_sbc__slash_PP1_sbo_19_sbc__cplx [geometry_sbo_1_sbc_]
   rate = k1 * AMPAR_memb_slash_A831_star_845_star__B831_star_ * PP1_minus_active_PSD - k2 * PP1_minus_active_PSD_slash_PP1_sbo_19_sbc__slash_PP1_sbo_19_sbc__cplx
   with k1 = 8.7498e-18 litre^2 10^-6 mole^-1 second^-1, k2 = 6.8e-18 litre second^-1
253. PP1_minus_active_PSD_slash_PP1_sbo_19_sbc__2: PP1_minus_active_PSD_slash_PP1_sbo_19_sbc__slash_PP1_sbo_19_sbc__cplx [geometry_sbo_1_sbc_] => AMPAR_memb_slash_A831_star__B831_star_ [geometry_sbo_1_sbc_] + PP1_minus_active_PSD [geometry_sbo_1_sbc_]
   rate = k3 * PP1_minus_active_PSD_slash_PP1_sbo_19_sbc__slash_PP1_sbo_19_sbc__cplx
   with k3 = 1.7e-18 litre second^-1
254. PP1_minus_active_PSD_slash_PP1_sbo_20_sbc__1: AMPAR_memb_slash_A_B831_star_845_star_ [geometry_sbo_1_sbc_] + PP1_minus_active_PSD [geometry_sbo_1_sbc_] <=> PP1_minus_active_PSD_slash_PP1_sbo_20_sbc__slash_PP1_sbo_20_sbc__cplx [geometry_sbo_1_sbc_]
   rate = k1 * AMPAR_memb_slash_A_B831_star_845_star_ * PP1_minus_active_PSD - k2 * PP1_minus_active_PSD_slash_PP1_sbo_20_sbc__slash_PP1_sbo_20_sbc__cplx
   with k1 = 8.7498e-18 litre^2 10^-6 mole^-1 second^-1, k2 = 1.4e-17 litre second^-1
255. PP1_minus_active_PSD_slash_PP1_sbo_20_sbc__2: PP1_minus_active_PSD_slash_PP1_sbo_20_sbc__slash_PP1_sbo_20_sbc__cplx [geometry_sbo_1_sbc_] => AMPAR_memb_slash_A_B845_star_ [geometry_sbo_1_sbc_] + PP1_minus_active_PSD [geometry_sbo_1_sbc_]
   rate = k3 * PP1_minus_active_PSD_slash_PP1_sbo_20_sbc__slash_PP1_sbo_20_sbc__cplx
   with k3 = 3.5e-18 litre second^-1
256. PP1_minus_active_PSD_slash_PP1_sbo_21_sbc__1: AMPAR_memb_slash_A845_star__B831_star_845_star_ [geometry_sbo_1_sbc_] + PP1_minus_active_PSD [geometry_sbo_1_sbc_] <=> PP1_minus_active_PSD_slash_PP1_sbo_21_sbc__slash_PP1_sbo_21_sbc__cplx [geometry_sbo_1_sbc_]
   rate = k1 * AMPAR_memb_slash_A845_star__B831_star_845_star_ * PP1_minus_active_PSD - k2 * PP1_minus_active_PSD_slash_PP1_sbo_21_sbc__slash_PP1_sbo_21_sbc__cplx
   with k1 = 8.7498e-18 litre^2 10^-6 mole^-1 second^-1, k2 = 1.4e-17 litre second^-1
257. PP1_minus_active_PSD_slash_PP1_sbo_21_sbc__2: PP1_minus_active_PSD_slash_PP1_sbo_21_sbc__slash_PP1_sbo_21_sbc__cplx [geometry_sbo_1_sbc_] => AMPAR_memb_slash_A845_star__B845_star_ [geometry_sbo_1_sbc_] + PP1_minus_active_PSD [geometry_sbo_1_sbc_]
   rate = k3 * PP1_minus_active_PSD_slash_PP1_sbo_21_sbc__slash_PP1_sbo_21_sbc__cplx
   with k3 = 3.5e-18 litre second^-1
258. PP1_minus_active_PSD_slash_PP1_sbo_22_sbc__1: AMPAR_memb_slash_A845_star__B831_star_ [geometry_sbo_1_sbc_] + PP1_minus_active_PSD [geometry_sbo_1_sbc_] <=> PP1_minus_active_PSD_slash_PP1_sbo_22_sbc__slash_PP1_sbo_22_sbc__cplx [geometry_sbo_1_sbc_]
   rate = k1 * AMPAR_memb_slash_A845_star__B831_star_ * PP1_minus_active_PSD - k2 * PP1_minus_active_PSD_slash_PP1_sbo_22_sbc__slash_PP1_sbo_22_sbc__cplx
   with k1 = 8.7498e-18 litre^2 10^-6 mole^-1 second^-1, k2 = 1.4e-17 litre second^-1
259. PP1_minus_active_PSD_slash_PP1_sbo_22_sbc__2: PP1_minus_active_PSD_slash_PP1_sbo_22_sbc__slash_PP1_sbo_22_sbc__cplx [geometry_sbo_1_sbc_] => AMPAR_memb_slash_A845_star__B [geometry_sbo_1_sbc_] + PP1_minus_active_PSD [geometry_sbo_1_sbc_]
   rate = k3 * PP1_minus_active_PSD_slash_PP1_sbo_22_sbc__slash_PP1_sbo_22_sbc__cplx
   with k3 = 3.5e-18 litre second^-1
260. PP1_minus_active_PSD_slash_PP1_sbo_23_sbc__1: AMPAR_memb_slash_A_B831_star_ [geometry_sbo_1_sbc_] + PP1_minus_active_PSD [geometry_sbo_1_sbc_] <=> PP1_minus_active_PSD_slash_PP1_sbo_23_sbc__slash_PP1_sbo_23_sbc__cplx [geometry_sbo_1_sbc_]
   rate = k1 * AMPAR_memb_slash_A_B831_star_ * PP1_minus_active_PSD - k2 * PP1_minus_active_PSD_slash_PP1_sbo_23_sbc__slash_PP1_sbo_23_sbc__cplx
   with k1 = 8.7498e-18 litre^2 10^-6 mole^-1 second^-1, k2 = 1.4e-17 litre second^-1
261. PP1_minus_active_PSD_slash_PP1_sbo_23_sbc__2: PP1_minus_active_PSD_slash_PP1_sbo_23_sbc__slash_PP1_sbo_23_sbc__cplx [geometry_sbo_1_sbc_] => AMPAR_memb_slash_A_B [geometry_sbo_1_sbc_] + PP1_minus_active_PSD [geometry_sbo_1_sbc_]
   rate = k3 * PP1_minus_active_PSD_slash_PP1_sbo_23_sbc__slash_PP1_sbo_23_sbc__cplx
   with k3 = 3.5e-18 litre second^-1
262. PP1_minus_active_PSD_slash_PP1_sbo_24_sbc__1: AMPAR_memb_slash_A835_star_845_star__B835_star_845_star_ [geometry_sbo_1_sbc_] + PP1_minus_active_PSD [geometry_sbo_1_sbc_] <=> PP1_minus_active_PSD_slash_PP1_sbo_24_sbc__slash_PP1_sbo_24_sbc__cplx [geometry_sbo_1_sbc_]
   rate = k1 * AMPAR_memb_slash_A835_star_845_star__B835_star_845_star_ * PP1_minus_active_PSD - k2 * PP1_minus_active_PSD_slash_PP1_sbo_24_sbc__slash_PP1_sbo_24_sbc__cplx
   with k1 = 8.7498e-18 litre^2 10^-6 mole^-1 second^-1, k2 = 1.4e-17 litre second^-1
263. PP1_minus_active_PSD_slash_PP1_sbo_24_sbc__2: PP1_minus_active_PSD_slash_PP1_sbo_24_sbc__slash_PP1_sbo_24_sbc__cplx [geometry_sbo_1_sbc_] => AMPAR_memb_slash_A845_star__B831_star_845_star_ [geometry_sbo_1_sbc_] + PP1_minus_active_PSD [geometry_sbo_1_sbc_]
   rate = k3 * PP1_minus_active_PSD_slash_PP1_sbo_24_sbc__slash_PP1_sbo_24_sbc__cplx
   with k3 = 3.5e-18 litre second^-1
264. PP1_minus_active_PSD_slash_PP1_sbo_25_sbc__1: AMPAR_memb_slash_A831_star__B831_star_845_star_ [geometry_sbo_1_sbc_] + PP1_minus_active_PSD [geometry_sbo_1_sbc_] <=> PP1_minus_active_PSD_slash_PP1_sbo_25_sbc__slash_PP1_sbo_25_sbc__cplx [geometry_sbo_1_sbc_]
   rate = k1 * AMPAR_memb_slash_A831_star__B831_star_845_star_ * PP1_minus_active_PSD - k2 * PP1_minus_active_PSD_slash_PP1_sbo_25_sbc__slash_PP1_sbo_25_sbc__cplx
   with k1 = 8.7498e-18 litre^2 10^-6 mole^-1 second^-1, k2 = 1.4e-17 litre second^-1
265. PP1_minus_active_PSD_slash_PP1_sbo_25_sbc__2: PP1_minus_active_PSD_slash_PP1_sbo_25_sbc__slash_PP1_sbo_25_sbc__cplx [geometry_sbo_1_sbc_] => AMPAR_memb_slash_A_B831_star_845_star_ [geometry_sbo_1_sbc_] + PP1_minus_active_PSD [geometry_sbo_1_sbc_]
   rate = k3 * PP1_minus_active_PSD_slash_PP1_sbo_25_sbc__slash_PP1_sbo_25_sbc__cplx
   with k3 = 3.5e-18 litre second^-1
266. PP1_minus_active_PSD_slash_PP1_sbo_26_sbc__1: AMPAR_memb_slash_A831_star_845_star__B831_star_ [geometry_sbo_1_sbc_] + PP1_minus_active_PSD [geometry_sbo_1_sbc_] <=> PP1_minus_active_PSD_slash_PP1_sbo_26_sbc__slash_PP1_sbo_26_sbc__cplx [geometry_sbo_1_sbc_]
   rate = k1 * AMPAR_memb_slash_A831_star_845_star__B831_star_ * PP1_minus_active_PSD - k2 * PP1_minus_active_PSD_slash_PP1_sbo_26_sbc__slash_PP1_sbo_26_sbc__cplx
   with k1 = 8.7498e-18 litre^2 10^-6 mole^-1 second^-1, k2 = 1.4e-17 litre second^-1
267. PP1_minus_active_PSD_slash_PP1_sbo_26_sbc__2: PP1_minus_active_PSD_slash_PP1_sbo_26_sbc__slash_PP1_sbo_26_sbc__cplx [geometry_sbo_1_sbc_] => AMPAR_memb_slash_A845_star__B831_star_ [geometry_sbo_1_sbc_] + PP1_minus_active_PSD [geometry_sbo_1_sbc_]
   rate = k3 * PP1_minus_active_PSD_slash_PP1_sbo_26_sbc__slash_PP1_sbo_26_sbc__cplx
   with k3 = 3.5e-18 litre second^-1
268. PP1_minus_active_PSD_slash_PP1_sbo_27_sbc__1: AMPAR_memb_slash_A831_star__B831_star_ [geometry_sbo_1_sbc_] + PP1_minus_active_PSD [geometry_sbo_1_sbc_] <=> PP1_minus_active_PSD_slash_PP1_sbo_27_sbc__slash_PP1_sbo_27_sbc__cplx [geometry_sbo_1_sbc_]
   rate = k1 * AMPAR_memb_slash_A831_star__B831_star_ * PP1_minus_active_PSD - k2 * PP1_minus_active_PSD_slash_PP1_sbo_27_sbc__slash_PP1_sbo_27_sbc__cplx
   with k1 = 8.7498e-18 litre^2 10^-6 mole^-1 second^-1, k2 = 1.4e-17 litre second^-1
269. PP1_minus_active_PSD_slash_PP1_sbo_27_sbc__2: PP1_minus_active_PSD_slash_PP1_sbo_27_sbc__slash_PP1_sbo_27_sbc__cplx [geometry_sbo_1_sbc_] => AMPAR_memb_slash_A_B831_star_ [geometry_sbo_1_sbc_] + PP1_minus_active_PSD [geometry_sbo_1_sbc_]
   rate = k3 * PP1_minus_active_PSD_slash_PP1_sbo_27_sbc__slash_PP1_sbo_27_sbc__cplx
   with k3 = 3.5e-18 litre second^-1
270. PP1_minus_active_PSD_slash_PP1_sbo_28_sbc__1: AMPAR_memb_slash_A835_star_845_star__B835_star_845_star_ [geometry_sbo_1_sbc_] + PP1_minus_active_PSD [geometry_sbo_1_sbc_] <=> PP1_minus_active_PSD_slash_PP1_sbo_28_sbc__slash_PP1_sbo_28_sbc__cplx [geometry_sbo_1_sbc_]
   rate = k1 * AMPAR_memb_slash_A835_star_845_star__B835_star_845_star_ * PP1_minus_active_PSD - k2 * PP1_minus_active_PSD_slash_PP1_sbo_28_sbc__slash_PP1_sbo_28_sbc__cplx
   with k1 = 8.7498e-18 litre^2 10^-6 mole^-1 second^-1, k2 = 1.4e-17 litre second^-1
271. PP1_minus_active_PSD_slash_PP1_sbo_28_sbc__2: PP1_minus_active_PSD_slash_PP1_sbo_28_sbc__slash_PP1_sbo_28_sbc__cplx [geometry_sbo_1_sbc_] => AMPAR_memb_slash_A831_star_845_star__B845_star_ [geometry_sbo_1_sbc_] + PP1_minus_active_PSD [geometry_sbo_1_sbc_]
   rate = k3 * PP1_minus_active_PSD_slash_PP1_sbo_28_sbc__slash_PP1_sbo_28_sbc__cplx
   with k3 = 3.5e-18 litre second^-1
272. PP1_minus_active_PSD_slash_PP1_sbo_29_sbc__1: AMPAR_memb_slash_A831_star__B831_star_845_star_ [geometry_sbo_1_sbc_] + PP1_minus_active_PSD [geometry_sbo_1_sbc_] <=> PP1_minus_active_PSD_slash_PP1_sbo_29_sbc__slash_PP1_sbo_29_sbc__cplx [geometry_sbo_1_sbc_]
   rate = k1 * AMPAR_memb_slash_A831_star__B831_star_845_star_ * PP1_minus_active_PSD - k2 * PP1_minus_active_PSD_slash_PP1_sbo_29_sbc__slash_PP1_sbo_29_sbc__cplx
   with k1 = 8.7498e-18 litre^2 10^-6 mole^-1 second^-1, k2 = 1.4e-17 litre second^-1
273. PP1_minus_active_PSD_slash_PP1_sbo_29_sbc__2: PP1_minus_active_PSD_slash_PP1_sbo_29_sbc__slash_PP1_sbo_29_sbc__cplx [geometry_sbo_1_sbc_] => AMPAR_memb_slash_A831_star__B845_star_ [geometry_sbo_1_sbc_] + PP1_minus_active_PSD [geometry_sbo_1_sbc_]
   rate = k3 * PP1_minus_active_PSD_slash_PP1_sbo_29_sbc__slash_PP1_sbo_29_sbc__cplx
   with k3 = 3.5e-18 litre second^-1
274. PP1_minus_active_PSD_slash_PP1_sbo_30_sbc__1: AMPAR_memb_slash_A831_star_845_star__B831_star_ [geometry_sbo_1_sbc_] + PP1_minus_active_PSD [geometry_sbo_1_sbc_] <=> PP1_minus_active_PSD_slash_PP1_sbo_30_sbc__slash_PP1_sbo_30_sbc__cplx [geometry_sbo_1_sbc_]
   rate = k1 * AMPAR_memb_slash_A831_star_845_star__B831_star_ * PP1_minus_active_PSD - k2 * PP1_minus_active_PSD_slash_PP1_sbo_30_sbc__slash_PP1_sbo_30_sbc__cplx
   with k1 = 8.7498e-18 litre^2 10^-6 mole^-1 second^-1, k2 = 1.4e-17 litre second^-1
275. PP1_minus_active_PSD_slash_PP1_sbo_30_sbc__2: PP1_minus_active_PSD_slash_PP1_sbo_30_sbc__slash_PP1_sbo_30_sbc__cplx [geometry_sbo_1_sbc_] => AMPAR_memb_slash_A831_star_845_star__B [geometry_sbo_1_sbc_] + PP1_minus_active_PSD [geometry_sbo_1_sbc_]
   rate = k3 * PP1_minus_active_PSD_slash_PP1_sbo_30_sbc__slash_PP1_sbo_30_sbc__cplx
   with k3 = 3.5e-18 litre second^-1
276. PP1_minus_active_PSD_slash_PP1_sbo_31_sbc__1: AMPAR_memb_slash_A831_star__B831_star_ [geometry_sbo_1_sbc_] + PP1_minus_active_PSD [geometry_sbo_1_sbc_] <=> PP1_minus_active_PSD_slash_PP1_sbo_31_sbc__slash_PP1_sbo_31_sbc__cplx [geometry_sbo_1_sbc_]
   rate = k1 * AMPAR_memb_slash_A831_star__B831_star_ * PP1_minus_active_PSD - k2 * PP1_minus_active_PSD_slash_PP1_sbo_31_sbc__slash_PP1_sbo_31_sbc__cplx
   with k1 = 8.7498e-18 litre^2 10^-6 mole^-1 second^-1, k2 = 1.4e-17 litre second^-1
277. PP1_minus_active_PSD_slash_PP1_sbo_31_sbc__2: PP1_minus_active_PSD_slash_PP1_sbo_31_sbc__slash_PP1_sbo_31_sbc__cplx [geometry_sbo_1_sbc_] => AMPAR_memb_slash_A831_star__B [geometry_sbo_1_sbc_] + PP1_minus_active_PSD [geometry_sbo_1_sbc_]
   rate = k3 * PP1_minus_active_PSD_slash_PP1_sbo_31_sbc__slash_PP1_sbo_31_sbc__cplx
   with k3 = 3.5e-18 litre second^-1
278. PP1_minus_active_PSD_slash_Deph_minus_thr305a_1: CaMKII_minus_thr305_minus_PSD [geometry_sbo_1_sbc_] + PP1_minus_active_PSD [geometry_sbo_1_sbc_] <=> PP1_minus_active_PSD_slash_Deph_minus_thr305a_slash_Deph_minus_thr305a_cplx [geometry_sbo_1_sbc_]
   rate = k1 * CaMKII_minus_thr305_minus_PSD * PP1_minus_active_PSD - k2 * PP1_minus_active_PSD_slash_Deph_minus_thr305a_slash_Deph_minus_thr305a_cplx
   with k1 = 4.99998e-18 litre^2 10^-6 mole^-1 second^-1, k2 = 8e-18 litre second^-1
279. PP1_minus_active_PSD_slash_Deph_minus_thr305a_2: PP1_minus_active_PSD_slash_Deph_minus_thr305a_slash_Deph_minus_thr305a_cplx [geometry_sbo_1_sbc_] => CaMKII_minus_PSD [geometry_sbo_1_sbc_] + PP1_minus_active_PSD [geometry_sbo_1_sbc_]
   rate = k3 * PP1_minus_active_PSD_slash_Deph_minus_thr305a_slash_Deph_minus_thr305a_cplx
   with k3 = 2e-18 litre second^-1
280. PKC_minus_active_slash_PKC_minus_phosph_minus_neurogranin_1: CaM_slash_neurogranin [geometry] + PKC_minus_active [geometry] <=> PKC_minus_active_slash_PKC_minus_phosph_minus_neurogranin_slash_PKC_minus_phosph_minus_neurogranin_cplx [geometry]
   rate = k1 * CaM_slash_neurogranin * PKC_minus_active - k2 * PKC_minus_active_slash_PKC_minus_phosph_minus_neurogranin_slash_PKC_minus_phosph_minus_neurogranin_cplx
   with k1 = 9.18005e-18 litre^2 10^-6 mole^-1 second^-1, k2 = 2.106e-16 litre second^-1
   Rates from Huang et al ABB 305:2 570-580 1993
281. PKC_minus_active_slash_PKC_minus_phosph_minus_neurogranin_2: PKC_minus_active_slash_PKC_minus_phosph_minus_neurogranin_slash_PKC_minus_phosph_minus_neurogranin_cplx [geometry] => CaM_slash_neurogranin_star_ [geometry] + PKC_minus_active [geometry]
   rate = k3 * PKC_minus_active_slash_PKC_minus_phosph_minus_neurogranin_slash_PKC_minus_phosph_minus_neurogranin_cplx
   with k3 = 5.22e-17 litre second^-1
282. PKC_minus_active_slash_PKC_minus_phosph_minus_ng_minus_CaM_1: CaM_slash_neurogranin_minus_CaM [geometry] + PKC_minus_active [geometry] <=> PKC_minus_active_slash_PKC_minus_phosph_minus_ng_minus_CaM_slash_PKC_minus_phosph_minus_ng_minus_CaM_cplx [geometry]
   rate = k1 * CaM_slash_neurogranin_minus_CaM * PKC_minus_active - k2 * PKC_minus_active_slash_PKC_minus_phosph_minus_ng_minus_CaM_slash_PKC_minus_phosph_minus_ng_minus_CaM_cplx
   with k1 = 5.50784e-18 litre^2 10^-6 mole^-1 second^-1, k2 = 1.26e-16 litre second^-1
   Rates are 60% those of PKC-phosph-neurogranin. See Huang et al ABB 305:2 570-580 1993
283. PKC_minus_active_slash_PKC_minus_phosph_minus_ng_minus_CaM_2: PKC_minus_active_slash_PKC_minus_phosph_minus_ng_minus_CaM_slash_PKC_minus_phosph_minus_ng_minus_CaM_cplx [geometry] => CaM_slash_CaM [geometry] + CaM_slash_neurogranin_star_ [geometry] + PKC_minus_active [geometry]
   rate = k3 * PKC_minus_active_slash_PKC_minus_phosph_minus_ng_minus_CaM_slash_PKC_minus_phosph_minus_ng_minus_CaM_cplx
   with k3 = 3.15e-17 litre second^-1
284. PKC_minus_active_slash_phosph_minus_AC2_1: AC_slash_AC2 [geometry] + PKC_minus_active [geometry] <=> PKC_minus_active_slash_phosph_minus_AC2_slash_phosph_minus_AC2_cplx [geometry]
   rate = k1 * AC_slash_AC2 * PKC_minus_active - k2 * PKC_minus_active_slash_phosph_minus_AC2_slash_phosph_minus_AC2_cplx
   with k1 = 5.39995e-17 litre^2 10^-6 mole^-1 second^-1, k2 = 1.44e-15 litre second^-1
   Phorbol esters have little effect on AC1 or on the Gs-stimulation of AC2. So in this model we are only dealing with the increase in basal activation of AC2 induced by PKC k1 = 1.66e-6 k2 = 16 k3 =4
285. PKC_minus_active_slash_phosph_minus_AC2_2: PKC_minus_active_slash_phosph_minus_AC2_slash_phosph_minus_AC2_cplx [geometry] => AC_slash_AC2_star_ [geometry] + PKC_minus_active [geometry]
   rate = k3 * PKC_minus_active_slash_phosph_minus_AC2_slash_phosph_minus_AC2_cplx
   with k3 = 3.6e-16 litre second^-1
286. PKC_minus_active_slash_PKC_minus_phosph_minus_neurogranin_PSD_1: CaM_slash_neurogranin_PSD [geometry_sbo_1_sbc_] + PKC_minus_active [geometry] <=> PKC_minus_active_slash_PKC_minus_phosph_minus_neurogranin_PSD_slash_PKC_minus_phosph_minus_neurogranin_PSD_cplx [geometry]
   rate = k1 * CaM_slash_neurogranin_PSD * PKC_minus_active - k2 * PKC_minus_active_slash_PKC_minus_phosph_minus_neurogranin_PSD_slash_PKC_minus_phosph_minus_neurogranin_PSD_cplx
   with k1 = 1.02001e-18 litre^2 10^-6 mole^-1 second^-1, k2 = 2.106e-16 litre second^-1
   Rates from Huang et al ABB 305:2 570-580 1993
287. PKC_minus_active_slash_PKC_minus_phosph_minus_neurogranin_PSD_2: PKC_minus_active_slash_PKC_minus_phosph_minus_neurogranin_PSD_slash_PKC_minus_phosph_minus_neurogranin_PSD_cplx [geometry] => CaM_slash_neurogranin_star__PSD [geometry_sbo_1_sbc_] + PKC_minus_active [geometry]
   rate = k3 * PKC_minus_active_slash_PKC_minus_phosph_minus_neurogranin_PSD_slash_PKC_minus_phosph_minus_neurogranin_PSD_cplx
   with k3 = 5.22e-17 litre second^-1
288. PKC_minus_active_slash_PKC_minus_phosph_minus_ng_minus_CaM_PSD_1: CaM_slash_neurogranin_minus_CaM_PSD [geometry_sbo_1_sbc_] + PKC_minus_active [geometry] <=> PKC_minus_active_slash_PKC_minus_phosph_minus_ng_minus_CaM_PSD_slash_PKC_minus_phosph_minus_ng_minus_CaM_PSD_cplx [geometry]
   rate = k1 * CaM_slash_neurogranin_minus_CaM_PSD * PKC_minus_active - k2 * PKC_minus_active_slash_PKC_minus_phosph_minus_ng_minus_CaM_PSD_slash_PKC_minus_phosph_minus_ng_minus_CaM_PSD_cplx
   with k1 = 6.11982e-19 litre^2 10^-6 mole^-1 second^-1, k2 = 1.26e-16 litre second^-1
   Rates are 60% those of PKC-phosph-neurogranin. See Huang et al ABB 305:2 570-580 1993
289. PKC_minus_active_slash_PKC_minus_phosph_minus_ng_minus_CaM_PSD_2: PKC_minus_active_slash_PKC_minus_phosph_minus_ng_minus_CaM_PSD_slash_PKC_minus_phosph_minus_ng_minus_CaM_PSD_cplx [geometry] => CaM_slash_CaM_minus_PSD [geometry_sbo_1_sbc_] + CaM_slash_neurogranin_star__PSD [geometry_sbo_1_sbc_] + PKC_minus_active [geometry]
   rate = k3 * PKC_minus_active_slash_PKC_minus_phosph_minus_ng_minus_CaM_PSD_slash_PKC_minus_phosph_minus_ng_minus_CaM_PSD_cplx
   with k3 = 3.15e-17 litre second^-1
290. CaM_Ca_n_minus_CaNAB_slash_dephosph_neurogranin_1: CaM_slash_neurogranin_star_ [geometry] + CaM_Ca_n_minus_CaNAB [geometry] <=> CaM_Ca_n_minus_CaNAB_slash_dephosph_neurogranin_slash_dephosph_neurogranin_cplx [geometry]
   rate = k1 * CaM_slash_neurogranin_star_ * CaM_Ca_n_minus_CaNAB - k2 * CaM_Ca_n_minus_CaNAB_slash_dephosph_neurogranin_slash_dephosph_neurogranin_cplx
   with k1 = 3.00241e-17 litre^2 10^-6 mole^-1 second^-1, k2 = 2.403e-16 litre second^-1
   From Seki et al ABB 316(2):673-679
291. CaM_Ca_n_minus_CaNAB_slash_dephosph_neurogranin_2: CaM_Ca_n_minus_CaNAB_slash_dephosph_neurogranin_slash_dephosph_neurogranin_cplx [geometry] => CaM_slash_neurogranin [geometry] + CaM_Ca_n_minus_CaNAB [geometry]
   rate = k3 * CaM_Ca_n_minus_CaNAB_slash_dephosph_neurogranin_slash_dephosph_neurogranin_cplx
   with k3 = 6.03e-17 litre second^-1
292. CaM_Ca_n_minus_CaNAB_slash_dephosph_inhib1_1: PP1_slash_I1_star_ [geometry] + CaM_Ca_n_minus_CaNAB [geometry] <=> CaM_Ca_n_minus_CaNAB_slash_dephosph_inhib1_slash_dephosph_inhib1_cplx [geometry]
   rate = k1 * PP1_slash_I1_star_ * CaM_Ca_n_minus_CaNAB - k2 * CaM_Ca_n_minus_CaNAB_slash_dephosph_inhib1_slash_dephosph_inhib1_cplx
   with k1 = 3.07798e-17 litre^2 10^-6 mole^-1 second^-1, k2 = 1.224e-16 litre second^-1
293. CaM_Ca_n_minus_CaNAB_slash_dephosph_inhib1_2: CaM_Ca_n_minus_CaNAB_slash_dephosph_inhib1_slash_dephosph_inhib1_cplx [geometry] => PP1_slash_I1 [geometry] + CaM_Ca_n_minus_CaNAB [geometry]
   rate = k3 * CaM_Ca_n_minus_CaNAB_slash_dephosph_inhib1_slash_dephosph_inhib1_cplx
   with k3 = 3.06e-17 litre second^-1
294. CaM_Ca_n_minus_CaNAB_slash_dephosph_minus_PP1_minus_I_star__1: PP1_slash_PP1_minus_I1_star_ [geometry] + CaM_Ca_n_minus_CaNAB [geometry] <=> CaM_Ca_n_minus_CaNAB_slash_dephosph_minus_PP1_minus_I_star__slash_dephosph_minus_PP1_minus_I_star__cplx [geometry]
   rate = k1 * PP1_slash_PP1_minus_I1_star_ * CaM_Ca_n_minus_CaNAB - k2 * CaM_Ca_n_minus_CaNAB_slash_dephosph_minus_PP1_minus_I_star__slash_dephosph_minus_PP1_minus_I_star__cplx
   with k1 = 3.07798e-17 litre^2 10^-6 mole^-1 second^-1, k2 = 1.224e-16 litre second^-1
295. CaM_Ca_n_minus_CaNAB_slash_dephosph_minus_PP1_minus_I_star__2: CaM_Ca_n_minus_CaNAB_slash_dephosph_minus_PP1_minus_I_star__slash_dephosph_minus_PP1_minus_I_star__cplx [geometry] => PP1_slash_PP1_minus_I1 [geometry] + CaM_Ca_n_minus_CaNAB [geometry]
   rate = k3 * CaM_Ca_n_minus_CaNAB_slash_dephosph_minus_PP1_minus_I_star__slash_dephosph_minus_PP1_minus_I_star__cplx
   with k3 = 3.06e-17 litre second^-1
296. CaM_Ca_n_minus_CaNAB_slash_dephosph_inhib1_PSD_1: PP1_PSD_slash_I1_star_ [geometry_sbo_1_sbc_] + CaM_Ca_n_minus_CaNAB [geometry] <=> CaM_Ca_n_minus_CaNAB_slash_dephosph_inhib1_PSD_slash_dephosph_inhib1_PSD_cplx [geometry]
   rate = k1 * PP1_PSD_slash_I1_star_ * CaM_Ca_n_minus_CaNAB - k2 * CaM_Ca_n_minus_CaNAB_slash_dephosph_inhib1_PSD_slash_dephosph_inhib1_PSD_cplx
   with k1 = 3.42004e-18 litre^2 10^-6 mole^-1 second^-1, k2 = 1.224e-16 litre second^-1
297. CaM_Ca_n_minus_CaNAB_slash_dephosph_inhib1_PSD_2: CaM_Ca_n_minus_CaNAB_slash_dephosph_inhib1_PSD_slash_dephosph_inhib1_PSD_cplx [geometry] => PP1_PSD_slash_I1 [geometry_sbo_1_sbc_] + CaM_Ca_n_minus_CaNAB [geometry]
   rate = k3 * CaM_Ca_n_minus_CaNAB_slash_dephosph_inhib1_PSD_slash_dephosph_inhib1_PSD_cplx
   with k3 = 3.06e-17 litre second^-1
298. CaM_Ca_n_minus_CaNAB_slash_dephosph_minus_PP1_minus_I_star__PSD_1: PP1_PSD_slash_PP1_minus_I1_star_ [geometry_sbo_1_sbc_] + CaM_Ca_n_minus_CaNAB [geometry] <=> CaM_Ca_n_minus_CaNAB_slash_dephosph_minus_PP1_minus_I_star__PSD_slash_dephosph_minus_PP1_minus_I_star__PSD_cplx [geometry]
   rate = k1 * PP1_PSD_slash_PP1_minus_I1_star_ * CaM_Ca_n_minus_CaNAB - k2 * CaM_Ca_n_minus_CaNAB_slash_dephosph_minus_PP1_minus_I_star__PSD_slash_dephosph_minus_PP1_minus_I_star__PSD_cplx
   with k1 = 3.42004e-18 litre^2 10^-6 mole^-1 second^-1, k2 = 1.224e-16 litre second^-1
299. CaM_Ca_n_minus_CaNAB_slash_dephosph_minus_PP1_minus_I_star__PSD_2: CaM_Ca_n_minus_CaNAB_slash_dephosph_minus_PP1_minus_I_star__PSD_slash_dephosph_minus_PP1_minus_I_star__PSD_cplx [geometry] => PP1_PSD_slash_PP1_minus_I1 [geometry_sbo_1_sbc_] + CaM_Ca_n_minus_CaNAB [geometry]
   rate = k3 * CaM_Ca_n_minus_CaNAB_slash_dephosph_minus_PP1_minus_I_star__PSD_slash_dephosph_minus_PP1_minus_I_star__PSD_cplx
   with k3 = 3.06e-17 litre second^-1
300. CaM_Ca_n_minus_CaNAB_slash_PP2B_sbo_17_sbc__1: AMPAR_slash_A845_star__B [geometry] + CaM_Ca_n_minus_CaNAB [geometry] <=> CaM_Ca_n_minus_CaNAB_slash_PP2B_sbo_17_sbc__slash_PP2B_sbo_17_sbc__cplx [geometry]
   rate = k1 * AMPAR_slash_A845_star__B * CaM_Ca_n_minus_CaNAB - k2 * CaM_Ca_n_minus_CaNAB_slash_PP2B_sbo_17_sbc__slash_PP2B_sbo_17_sbc__cplx
   with k1 = 1.81064e-16 litre^2 10^-6 mole^-1 second^-1, k2 = 7.2e-16 litre second^-1
301. CaM_Ca_n_minus_CaNAB_slash_PP2B_sbo_17_sbc__2: CaM_Ca_n_minus_CaNAB_slash_PP2B_sbo_17_sbc__slash_PP2B_sbo_17_sbc__cplx [geometry] => AMPAR_slash_A_B [geometry] + CaM_Ca_n_minus_CaNAB [geometry]
   rate = k3 * CaM_Ca_n_minus_CaNAB_slash_PP2B_sbo_17_sbc__slash_PP2B_sbo_17_sbc__cplx
   with k3 = 1.8e-16 litre second^-1
302. CaM_Ca_n_minus_CaNAB_slash_PP2B_sbo_18_sbc__1: AMPAR_slash_A831_star_845_star__B [geometry] + CaM_Ca_n_minus_CaNAB [geometry] <=> CaM_Ca_n_minus_CaNAB_slash_PP2B_sbo_18_sbc__slash_PP2B_sbo_18_sbc__cplx [geometry]
   rate = k1 * AMPAR_slash_A831_star_845_star__B * CaM_Ca_n_minus_CaNAB - k2 * CaM_Ca_n_minus_CaNAB_slash_PP2B_sbo_18_sbc__slash_PP2B_sbo_18_sbc__cplx
   with k1 = 1.81064e-16 litre^2 10^-6 mole^-1 second^-1, k2 = 7.2e-16 litre second^-1
303. CaM_Ca_n_minus_CaNAB_slash_PP2B_sbo_18_sbc__2: CaM_Ca_n_minus_CaNAB_slash_PP2B_sbo_18_sbc__slash_PP2B_sbo_18_sbc__cplx [geometry] => AMPAR_slash_A831_star__B [geometry] + CaM_Ca_n_minus_CaNAB [geometry]
   rate = k3 * CaM_Ca_n_minus_CaNAB_slash_PP2B_sbo_18_sbc__slash_PP2B_sbo_18_sbc__cplx
   with k3 = 1.8e-16 litre second^-1
304. CaM_Ca_n_minus_CaNAB_slash_PP2B_sbo_19_sbc__1: AMPAR_slash_A845_star__B831_star_ [geometry] + CaM_Ca_n_minus_CaNAB [geometry] <=> CaM_Ca_n_minus_CaNAB_slash_PP2B_sbo_19_sbc__slash_PP2B_sbo_19_sbc__cplx [geometry]
   rate = k1 * AMPAR_slash_A845_star__B831_star_ * CaM_Ca_n_minus_CaNAB - k2 * CaM_Ca_n_minus_CaNAB_slash_PP2B_sbo_19_sbc__slash_PP2B_sbo_19_sbc__cplx
   with k1 = 1.81064e-16 litre^2 10^-6 mole^-1 second^-1, k2 = 7.2e-16 litre second^-1
305. CaM_Ca_n_minus_CaNAB_slash_PP2B_sbo_19_sbc__2: CaM_Ca_n_minus_CaNAB_slash_PP2B_sbo_19_sbc__slash_PP2B_sbo_19_sbc__cplx [geometry] => AMPAR_slash_A_B831_star_ [geometry] + CaM_Ca_n_minus_CaNAB [geometry]
   rate = k3 * CaM_Ca_n_minus_CaNAB_slash_PP2B_sbo_19_sbc__slash_PP2B_sbo_19_sbc__cplx
   with k3 = 1.8e-16 litre second^-1